Organism: Homo sapiens

Regulation collected from pathway and interaction resources:
- AR (Androgen receptor) regulates transcription of [this gene product] [HTRIdb; PMID 20610535]

Intercellular roles and location: ecm, intracellular

Target: PDZD7
Identifier: Q9H5P4
Protein name: PDZ domain-containing protein 7